Caption: Schematic diagram depicting the fabrication of PCM nanoinducers and their role in activating the proteotoxic mtDNA–cGAS–STING signaling cascade to enable robust anti-tumor immunotherapy.The PCM nanoinducer delivers Cu⁺ to mitochondria, inducing DLAT aggregation and cuproptosis. This proteotoxic stress disrupts mitochondrial integrity, promoting mtDNA release into the cytosol. Released mtDNA activates the cGAS-STING pathway, which is further amplified by the co-delivered mitophagy inhibitor preventing mtDNA clearance. The resulting IFN-β production enhances DC maturation, NK cell activation, and T cell-mediated antitumor immunity
Paper: Nanomedicine leverages cuproptosis-mediated cGAS-STING activation to enhance antitumor immunity. Chunfei Li, et al. J Nanobiotechnology. 2026;24(NA). PMC13020109, F8
Pathway figure: Schematic diagram depicting the fabrication of PCM nanoinducers and their role in activating the proteotoxic mtDNA–cGAS–STING signaling cascade to enable robust anti-tumor immunotherapy
